ENPP1 (Homo sapiens): relations recorded in Recon X
The pairs below are inferred automatically from reactions and complexes. Any citations are for those, not for the pair itself.

ENPP1 catalyses a step that follows the step catalysed by AACS [PMID 3741411, 6884990, 10884298, 12239217, 12543708, 12623130 and 1 more]; AANAT [PMID 3741411, 6884990, 8661026, 10884298, 12239217, 12543708 and 1 more]; ACAA2 [PMID 1121274, 1679347, 3194209, 6378901, 7649996, 7775433 and 13 more]; ACADM [PMID 1121274, 1679347, 2565344, 3035565, 3194209, 6378901 and 4 more]; ACADS [PMID 1121274, 1679347, 2565344, 3035565, 3194209, 6378901 and 3 more]; ACADVL [PMID 1121274, 1679347, 3194209, 6378901, 8241273, 20195903 and 1 more]; ACAT1 [PMID 676035, 1121274, 1679347, 3194209, 6378901, 8241273]; ACAT2 [PMID 3741411, 6884990, 10884298, 12239217, 12543708, 15026425]; ACOT12 [PMID 3741411, 6109001, 6884990, 10884298, 12239217, 12543708 and 3 more]; ACOT2 [PMID 1121274, 1679347, 3194209, 6378901, 8241273, 9153233 and 9 more]; ACOT6 [PMID 3741411, 6884990, 9153233, 10092594, 10578051, 10817395 and 10 more]; ACOT7 [PMID 1121274, 1679347, 3194209, 6378901, 8241273, 9153233 and 9 more]; ACP2 [PMID 3741411, 6884990, 10884298, 12239217, 12543708, 15026425]; ACP3 [PMID 3741411, 6884990, 10884298, 12239217, 12543708, 15026425]; ACP5 [PMID 3741411, 6884990, 10884298, 12239217, 12543708, 15026425]; ACP6 [PMID 3741411, 6884990, 10884298, 12239217, 12543708, 15026425]; ACSL1 [PMID 1121274, 1679347, 3194209, 3741411, 6378901, 6884990 and 10 more]; ACSL3 [PMID 1121274, 1679347, 3194209, 3741411, 6378901, 6884990 and 10 more]; ACSL4 [PMID 1121274, 1679347, 3194209, 3741411, 6378901, 6884990 and 10 more]; ACSL5 [PMID 1121274, 1679347, 3194209, 6378901, 8241273, 9784915 and 3 more]; ACSS1 [PMID 1121274, 1679347, 3194209, 4326157, 6378901, 8241273 and 1 more]; ADH1A [PMID 1121274, 1679347, 3194209, 6378901, 8241273]; ADH1B [PMID 1121274, 1679347, 3194209, 6378901, 8241273]; ADH1C [PMID 1121274, 1679347, 3194209, 6378901, 8241273]; ADH4 [PMID 1121274, 1679347, 3194209, 6378901, 8241273].
ENPP1 catalyses a step that follows the step catalysed by ADH5 [PMID 1121274, 1679347, 3194209, 6378901, 8241273]; ADH6 [PMID 1121274, 1679347, 3194209, 6378901, 8241273]; ADH7 [PMID 1121274, 1679347, 3194209, 6378901, 8241273]; AGPAT1 [PMID 3741411, 6884990, 10884298, 12239217, 12543708, 15026425]; AGPAT2 [PMID 3741411, 6884990, 10884298, 12239217, 12543708, 15026425]; AGPAT4 [PMID 3741411, 6884990, 10884298, 12239217, 12543708, 15026425]; AGPAT5 [PMID 3741411, 6884990, 10884298, 12239217, 12543708, 15026425]; ALAS1 [PMID 1121274, 1679347, 2263504, 3194209, 6378901, 8241273]; ALAS2 [PMID 1121274, 1679347, 2263504, 3194209, 6378901, 8241273]; ALDH1A3 [PMID 3741411, 6884990, 10884298, 12239217, 12543708, 12810727 and 1 more]; ALDH3A1 [PMID 3741411, 6884990, 10884298, 12239217, 12543708, 12810727 and 1 more]; ALDH3B1 [PMID 3741411, 6884990, 10884298, 12239217, 12543708, 12810727 and 1 more]; ALDH3B2 [PMID 3741411, 6884990, 10884298, 12239217, 12543708, 12810727 and 1 more]; ALDH6A1 [PMID 1121274, 1527093, 1679347, 3194209, 6378901, 6418146 and 2 more]; ALPG [PMID 3741411, 6884990, 10884298, 12239217, 12543708, 15026425]; ALPI [PMID 3741411, 6884990, 10884298, 12239217, 12543708, 15026425]; ALPL [PMID 3741411, 6884990, 10884298, 12239217, 12543708, 15026425]; ALPP [PMID 3741411, 6884990, 10884298, 12239217, 12543708, 15026425]; ANPEP [PMID 3741411, 6884990, 10884298, 12239217, 12543708, 12675513 and 1 more]; BAAT [PMID 3741411, 6884990, 9153233, 10092594, 10578051, 10817395 and 11 more]; BCKDHB [PMID 1121274, 1679347, 2699399, 3194209, 6378901, 8241273 and 1 more]; CHAT [PMID 3741411, 6884990, 10861222, 10884298, 12239217, 12543708 and 1 more]; CNDP1 [PMID 3741411, 4919261, 6884990, 6993048, 10884298, 12239217 and 4 more]; CNDP2 [PMID 964683, 3741411, 4074331, 4919261, 6884990, 6993048 and 6 more]; COASY [PMID 1121274, 1679347, 3194209, 3741411, 6378901, 6884990 and 6 more].
ENPP1 catalyses a step that follows the step catalysed by CPT1A [PMID 44, 1988962, 3741411, 3955080, 6884990, 7551818 and 36 more]; CPT1B [PMID 44, 1988962, 3741411, 3955080, 6884990, 7551818 and 36 more]; CPT1C [PMID 44, 1988962, 3741411, 3955080, 6884990, 7551818 and 36 more]; CPT2 [PMID 44, 1121274, 1679347, 1988962, 3194209, 3741411 and 41 more]; CRAT [PMID 1121274, 1679347, 3194209, 3759988, 6378901, 8241273 and 1 more]; CS [PMID 1121274, 1679347, 3194209, 6378901, 8241273, 9933076 and 1 more]; DGAT1 [PMID 3741411, 6884990, 10884298, 11481335, 12239217, 12543708 and 1 more]; DGAT2 [PMID 3741411, 6884990, 10884298, 11481335, 12239217, 12543708 and 1 more]; DHCR24 [PMID 7050120]; DLD [PMID 1121274, 1679347, 3194209, 6378901, 8241273, 12372595 and 1 more]; DPEP1 [PMID 964683, 3741411, 4074331, 6884990, 10884298, 12239217 and 2 more]; ECHS1 [PMID 1121274, 1679347, 3194209, 6378901, 8188708, 8241273 and 3 more]; ELOVL4 [PMID 3741411, 6884990, 10884298, 11138005, 12239217, 12543708 and 2 more]; ENTPD1 [PMID 1121274, 1679347, 3194209, 6378901, 7592562, 8241273 and 4 more]; ENTPD3 [PMID 1121274, 1679347, 3194209, 6378901, 7592562, 8241273 and 4 more]; ENTPD8 [PMID 1121274, 1679347, 3194209, 6378901, 7592562, 8241273 and 4 more]; FASN [PMID 2669958, 3741411, 6884990, 10884298, 11756679, 12239217 and 3 more]; FLAD1 [PMID 1315502, 8001561, 16643857, 17049878]; GALE [PMID 11117433]; GATM [PMID 3741411, 6884990, 8547310, 10884298, 12239217, 12543708 and 1 more]; GCAT [PMID 1121274, 1679347, 2263504, 3194209, 6378901, 8241273 and 1 more]; GLYAT [PMID 657530, 1121274, 1679347, 3194209, 3707752, 6378901 and 4 more]; GNPAT [PMID 3741411, 6884990, 9459311, 10884298, 12239217, 12543708 and 1 more]; GNPNAT1 [PMID 3741411, 6884990, 10884298, 12239217, 12543708, 15026425]; GPAT4 [PMID 3741411, 6884990, 10884298, 12239217, 12543708, 15026425].
ENPP1 catalyses a step that follows the step catalysed by GPD2 [PMID 1924964, 2009071, 2884217, 3741411, 6884990, 7341659 and 5 more]; HACD1 [PMID 3741411, 6884990, 8602861, 8661012, 10395894, 10721716 and 5 more]; HACD2 [PMID 3741411, 6884990, 8602861, 8661012, 10395894, 10721716 and 5 more]; HADH [PMID 1121274, 1679347, 3194209, 6378901, 8241273, 20195903 and 1 more]; HADHB [PMID 1121274, 1679347, 3194209, 6378901, 7649996, 7775433 and 13 more]; HIBCH [PMID 3741411, 6884990, 8824301, 10884298, 12239217, 12543708 and 1 more]; HMGCL [PMID 1121274, 1679347, 3194209, 6378901, 8241273, 11129331]; HMGCR [PMID 3741411, 6833883, 6884990, 10884298, 12239217, 12543708 and 3 more]; HMGCS1 [PMID 1358203, 3741411, 6884990, 10884298, 12239217, 12543708 and 1 more]; HMGCS2 [PMID 1121274, 1358203, 1679347, 3194209, 3741411, 6378901 and 7 more]; IDH1 [PMID 1735445, 1988962, 2355017, 3741411, 6361812, 6884990 and 5 more]; IDH2 [PMID 1735445, 1988962, 2355017, 3741411, 6361812, 6884990 and 5 more]; LAP3 [PMID 3741411, 6884990, 10884298, 12239217, 12543708, 12675513 and 1 more]; LEFTY1 [PMID 438652, 3741411, 6173037, 6884990, 10749848, 10884298 and 3 more]; LHPP [PMID 1315502, 14977409, 17466261]; MCAT [PMID 1121274, 1679347, 3194209, 6378901, 8241273, 12882974]; MCCC1 [PMID 1121274, 1679347, 3194209, 6378901, 7059658, 8241273]; MCCC2 [PMID 1121274, 1679347, 3194209, 6378901, 7059658, 8241273]; MLYCD [PMID 1121274, 1679347, 3194209, 6378901, 8241273, 12123667 and 1 more]; MOGAT1 [PMID 3741411, 6884990, 10884298, 12239217, 12543708, 15026425]; MOGAT2 [PMID 3741411, 6884990, 10884298, 12239217, 12543708, 15026425]; MTMR1 [PMID 1315502, 14977409, 17466261]; MTMR2 [PMID 1315502, 14977409, 17466261]; MTMR6 [PMID 1315502, 14977409, 17466261]; NAGS [PMID 1121274, 1679347, 3194209, 6378901, 7126172, 8241273 and 3 more].
ENPP1 catalyses a step that follows the step catalysed by PANK1 [PMID 1121274, 1550553, 1651711, 1679347, 3194209, 6378901 and 7 more]; PANK2 [PMID 1121274, 1550553, 1651711, 1679347, 3194209, 6378901 and 7 more]; PANK3 [PMID 1121274, 1550553, 1651711, 1679347, 3194209, 6378901 and 7 more]; PANK4 [PMID 1121274, 1550553, 1651711, 1679347, 3194209, 6378901 and 7 more]; PDHA1 [PMID 1121274, 1679347, 3194209, 6378901, 8241273, 12372595 and 1 more]; PDHA2 [PMID 1121274, 1679347, 3194209, 6378901, 8241273, 12372595 and 1 more]; PDHB [PMID 1121274, 1679347, 3194209, 6378901, 8241273, 12372595 and 1 more]; PDHX [PMID 1121274, 1679347, 3194209, 6378901, 8241273, 12372595 and 1 more]; PEPD [PMID 2317925, 3741411, 6884990, 10884298, 12239217, 12543708 and 4 more]; PIGW [PMID 3741411, 6884990, 10884298, 12239217, 12543708, 14517336 and 1 more]; PLPP1 [PMID 1315502, 14977409, 17466261]; PLPP2 [PMID 1315502, 14977409, 17466261]; PLPP3 [PMID 1315502, 14977409, 17466261]; PYCR1 [PMID 438652, 3741411, 6173037, 6884990, 10749848, 10884298 and 3 more]; PYCR2 [PMID 438652, 3741411, 6173037, 6884990, 10749848, 10884298 and 3 more]; PYCR3 [PMID 438652, 3741411, 6173037, 6884990, 10749848, 10884298 and 3 more]; SAT1 [PMID 3741411, 6884990, 10884298, 12239217, 12543708, 12803540 and 1 more]; SAT2 [PMID 3741411, 6884990, 10884298, 12239217, 12543708, 12803540 and 1 more]; SCD [PMID 1121274, 1679347, 3194209, 6378901, 8076640, 8241273 and 1 more]; SCD5 [PMID 1121274, 1679347, 3194209, 6378901, 8076640, 8241273 and 1 more]; SCP2 [PMID 1121274, 1679347, 3194209, 6378901, 8241273, 10706581]; SDS [PMID 34392, 1121274, 1679347, 3194209, 6151837, 6378901 and 5 more]; SGPP1 [PMID 1315502, 14977409, 17466261]; SGPP2 [PMID 1315502, 14977409, 17466261]; SHMT1 [PMID 627563, 3741411, 6884990, 8505317, 8611185, 9038835 and 4 more].
ENPP1 catalyses a step that follows the step catalysed by SLC10A2 [PMID 3741411, 6884990, 7592981, 8132774, 9109432, 10884298 and 5 more]; SLC25A16 [PMID 1121274, 1679347, 3194209, 3741411, 6378901, 6884990 and 6 more]; SLC27A2 [PMID 3741411, 6884990, 10884298, 12239217, 12543708, 15026425]; SLC33A1 [PMID 3741411, 6884990, 10884298, 12239217, 12543708, 15026425]; SLC35A3 [PMID 1730575, 3093474, 10393322, 15082721, 15607426, 15911612]; SLC35B4 [PMID 1730575, 3093474, 10393322, 15082721, 15607426, 15911612]; SLC35D2 [PMID 1730575, 3093474, 10393322, 15082721, 15607426, 15911612]; SLC36A1 [PMID 3741411, 6884990, 10884298, 11390972, 11959859, 12239217 and 2 more]; SLC38A1 [PMID 3741411, 6884990, 10747860, 10884298, 10891391, 10930503 and 6 more]; SLC38A2 [PMID 3741411, 6884990, 10747860, 10884298, 10891391, 10930503 and 6 more]; SLC38A4 [PMID 3741411, 6884990, 10747860, 10884298, 10891391, 10930503 and 6 more]; SLC38A5 [PMID 3741411, 6884990, 10884298, 12239217, 12543708, 12845534 and 2 more]; SLC3A2 [PMID 3741411, 6884990, 10734121, 10863037, 10884298, 12239217 and 3 more]; SLC6A14 [PMID 3741411, 6884990, 10747860, 10884298, 10891391, 10930503 and 6 more]; SLC6A5 [PMID 3741411, 6884990, 10884298, 12239217, 12543708, 12719981 and 1 more]; SLC7A10 [PMID 3741411, 6884990, 10734121, 10863037, 10884298, 12239217 and 3 more]; SLC7A5 [PMID 3741411, 6884990, 10884298, 12239217, 12543708, 14770309 and 2 more]; SLC7A6 [PMID 3741411, 6884990, 10884298, 12239217, 12543708, 14770309 and 2 more]; SLC7A8 [PMID 3741411, 6884990, 10734121, 10863037, 10884298, 12239217 and 3 more]; SLC7A9 [PMID 3741411, 6884990, 10884298, 11076394, 11076396, 12239217 and 3 more]; SLCO1A2 [PMID 3741411, 6884990, 9007731, 9334206, 10884298, 12239217 and 3 more]; SLCO1B1 [PMID 3741411, 6884990, 9007731, 9334206, 10884298, 12239217 and 3 more]; SOAT1 [PMID 3741411, 6884990, 8407899, 10884298, 12239217, 12543708 and 2 more]; SOAT2 [PMID 3741411, 6884990, 10884298, 12239217, 12543708, 15026425]; SPR [PMID 1121274, 1679347, 1735445, 1988962, 2355017, 3194209 and 4 more].
ENPP1 catalyses a step that follows the step catalysed by SPTLC1 [PMID 3741411, 6884990, 10884298, 12239217, 12543708, 15026425]; SPTLC2 [PMID 3741411, 6884990, 10884298, 12239217, 12543708, 15026425]; SUCLA2 [PMID 1121274, 1679347, 3194209, 6378901, 8241273, 9765291 and 1 more]; SUCLG1 [PMID 1121274, 1679347, 3194209, 6378901, 8241273, 9765291 and 1 more]; SUCLG2 [PMID 1121274, 1679347, 3194209, 6378901, 8241273, 9765291 and 1 more]; TPP1 [PMID 3293467, 3741411, 4778946, 6746633, 6884990, 7171621 and 4 more]; TRNT1 [PMID 1315502, 14977409, 17466261]; TUBA8 [PMID 1121274, 1679347, 3194209, 6378901, 8188708, 8241273 and 1 more]; UGP2 [PMID 9119383].
ENPP1 catalyses a step that precedes the step catalysed by AACS [PMID 1315502, 3741411, 6884990, 10843999, 10884298, 12239217 and 3 more]; ABCB11 [PMID 3741411, 6884990, 9738950, 9806540, 9813153, 10884298 and 3 more]; ACAA2 [PMID 1121274, 1679347, 3194209, 6378901, 7649996, 7775433 and 13 more]; ACACB [PMID 1121274, 1679347, 3194209, 6378901, 8241273, 10677481]; ACADM [PMID 1121274, 1679347, 2565344, 3035565, 3194209, 6378901 and 4 more]; ACADS [PMID 1121274, 1679347, 2565344, 3035565, 3194209, 6378901 and 3 more]; ACADVL [PMID 1121274, 1679347, 3194209, 6378901, 8241273, 20195903 and 1 more]; ACAT1 [PMID 676035, 1121274, 1679347, 3194209, 6378901, 8241273]; ACAT2 [PMID 3741411, 6884990, 10884298, 12239217, 12543708, 15026425]; ACLY [PMID 2295639, 3741411, 6884990, 10884298, 12239217, 12543708 and 1 more]; ACOT12 [PMID 238571, 2901103, 3741411, 6884990, 10843999, 10884298 and 4 more]; ACOT2 [PMID 1121274, 1679347, 3194209, 6378901, 8241273, 9153233 and 9 more]; ACOT6 [PMID 3741411, 6884990, 9153233, 10092594, 10578051, 10817395 and 10 more]; ACOT7 [PMID 1121274, 1679347, 3194209, 6378901, 8241273, 9153233 and 9 more]; ACP2 [PMID 3741411, 6884990, 10884298, 12239217, 12543708, 15026425]; ACP3 [PMID 3741411, 6884990, 10884298, 12239217, 12543708, 15026425]; ACP5 [PMID 2775236, 3741411, 6884990, 8001561, 10884298, 12239217 and 2 more]; ACP6 [PMID 3741411, 6884990, 10884298, 12239217, 12543708, 15026425]; ACSBG2 [PMID 3741411, 6884990, 10884298, 12239217, 12543708, 15026425 and 2 more]; ACSL1 [PMID 1121274, 1315502, 1531127, 1679347, 3194209, 3741411 and 12 more]; ACSL3 [PMID 1121274, 1315502, 1531127, 1679347, 3194209, 3741411 and 12 more]; ACSL4 [PMID 1121274, 1315502, 1679347, 3194209, 3741411, 6378901 and 11 more]; ACSL5 [PMID 1121274, 1531127, 1679347, 3194209, 3741411, 6378901 and 10 more]; ACSM1 [PMID 1121274, 1679347, 3194209, 3297476, 6378901, 8241273 and 1 more]; ACSS1 [PMID 1121274, 1679347, 3194209, 4326157, 6378901, 8241273 and 1 more].
ENPP1 catalyses a step that precedes the step catalysed by ACSS2 [PMID 3741411, 6884990, 10843999, 10884298, 12239217, 12543708 and 2 more]; ADH1A [PMID 1121274, 1679347, 3194209, 6378901, 8241273]; ADH1B [PMID 1121274, 1679347, 3194209, 6378901, 8241273]; ADH1C [PMID 1121274, 1679347, 3194209, 6378901, 8241273]; ADH4 [PMID 1121274, 1679347, 3194209, 6378901, 8241273]; ADH5 [PMID 1121274, 1679347, 3194209, 6378901, 8241273]; ADH6 [PMID 1121274, 1679347, 3194209, 6378901, 8241273]; ADH7 [PMID 1121274, 1679347, 3194209, 6378901, 8241273]; AK1 [PMID 1315502]; AK5 [PMID 1315502, 9434148, 10215863]; AK7 [PMID 1315502]; ALDH1A3 [PMID 1315502, 3741411, 6884990, 10884298, 11579996, 11946484 and 4 more]; ALDH3A1 [PMID 1315502, 3741411, 6884990, 10884298, 11579996, 11946484 and 4 more]; ALDH3B1 [PMID 1315502, 3741411, 6884990, 10884298, 11579996, 11946484 and 4 more]; ALDH3B2 [PMID 1315502, 3741411, 6884990, 10884298, 11579996, 11946484 and 4 more]; ALDH6A1 [PMID 1121274, 1527093, 1679347, 3194209, 6378901, 6418146 and 2 more]; ALPG [PMID 3741411, 6884990, 10884298, 12239217, 12543708, 15026425]; ALPI [PMID 3741411, 6884990, 10884298, 12239217, 12543708, 15026425]; ALPL [PMID 3741411, 6884990, 10884298, 12239217, 12543708, 15026425]; ALPP [PMID 3741411, 6884990, 10884298, 12239217, 12543708, 15026425]; AMPD1 [PMID 1315502, 1400401, 1429593, 2345176, 8001561, 9857047]; AMPD2 [PMID 1315502, 1400401, 1429593, 2345176, 7646062, 8001561 and 2 more]; AMPD3 [PMID 1315502, 1400401, 1429593, 2345176, 8001561, 9857047]; BAAT [PMID 1315502, 3741411, 6884990, 9153233, 10092594, 10578051 and 12 more]; BCKDHA [PMID 1121274, 1429740, 1679347, 2914958, 3194209, 6378901 and 1 more].
ENPP1 catalyses a step that precedes the step catalysed by BCKDHB [PMID 1121274, 1429740, 1679347, 2699399, 2914958, 3194209 and 3 more]; CHAT [PMID 3741411, 6884990, 10861222, 10884298, 12239217, 12543708 and 1 more]; CMPK1 [PMID 10462544, 11912132]; CNDP1 [PMID 3741411, 4919261, 6884990, 6993048, 10884298, 12239217 and 4 more]; CNDP2 [PMID 964683, 3741411, 4074331, 4919261, 6884990, 6993048 and 6 more]; COASY [PMID 1121274, 1679347, 3194209, 6378901, 8241273, 12654921]; CPT1A [PMID 44, 3741411, 3955080, 6884990, 7551818, 7977144 and 34 more]; CPT1B [PMID 44, 3741411, 3955080, 6884990, 7551818, 7977144 and 34 more]; CPT1C [PMID 44, 3741411, 3955080, 6884990, 7551818, 7977144 and 34 more]; CPT2 [PMID 44, 1121274, 1528846, 1679347, 1988962, 3194209 and 42 more]; CRAT [PMID 1121274, 1679347, 3194209, 3759988, 6378901, 8241273 and 1 more]; CS [PMID 1121274, 1679347, 3194209, 6378901, 8241273, 9933076 and 1 more]; DBT [PMID 1121274, 1429740, 1679347, 2914958, 3194209, 6378901 and 1 more]; DLD [PMID 1121274, 1429740, 1542694, 1679347, 2914958, 3194209 and 4 more]; DLST [PMID 1121274, 1542694, 1679347, 3194209, 6378901, 8241273]; DPEP1 [PMID 964683, 3741411, 4074331, 6884990, 10884298, 12239217 and 2 more]; ECHS1 [PMID 1121274, 1679347, 3194209, 6378901, 8241273, 20195903 and 1 more]; ENTPD1 [PMID 1121274, 1679347, 3194209, 6378901, 7592562, 8241273]; ENTPD3 [PMID 1121274, 1679347, 3194209, 6378901, 7592562, 8241273]; ENTPD8 [PMID 1121274, 1679347, 3194209, 6378901, 7592562, 8241273]; FASN [PMID 1315502, 3741411, 6884990, 9759482, 10884298, 11756679 and 6 more]; GATM [PMID 3741411, 6884990, 8547310, 10884298, 12239217, 12543708 and 1 more]; GCAT [PMID 1121274, 1679347, 3194209, 6378901, 8241273, 10712613]; GLYAT [PMID 657530, 1121274, 1679347, 3194209, 3707752, 6378901 and 4 more]; GLYCTK [PMID 3741411, 4561013, 6884990, 10884298, 12239217, 12543708 and 2 more].
ENPP1 catalyses a step that precedes the step catalysed by GMPS [PMID 1121274, 1679347, 3194209, 4073493, 6378901, 8241273]; GNMT [PMID 3741411, 6884990, 10843803, 10884298, 11810299, 12239217 and 2 more]; GPD2 [PMID 1315502, 1924964, 2009071, 2884217, 3741411, 6884990 and 6 more]; GSS [PMID 3741411, 6884990, 10884298, 12239217, 12543708, 15026425]; HADH [PMID 1121274, 1679347, 3194209, 6378901, 8241273, 20195903 and 1 more]; HADHB [PMID 1121274, 1679347, 3194209, 6378901, 7649996, 7775433 and 13 more]; HMGCS2 [PMID 1121274, 1679347, 3194209, 6378901, 7893153, 8241273]; IDH1 [PMID 1735445, 1988962, 2355017, 3741411, 6361812, 6884990 and 5 more]; IDH2 [PMID 1735445, 1988962, 2355017, 3741411, 6361812, 6884990 and 5 more]; LEFTY1 [PMID 438652, 1315502, 3741411, 6173037, 6884990, 10749848 and 4 more]; MCAT [PMID 1121274, 1679347, 3194209, 6378901, 8241273, 12882974]; MCCC1 [PMID 1121274, 1679347, 3194209, 6378901, 7059658, 8241273]; MCCC2 [PMID 1121274, 1679347, 3194209, 6378901, 7059658, 8241273]; NAGS [PMID 1121274, 1679347, 3194209, 6378901, 7126172, 8241273 and 3 more]; NT5C [PMID 692402, 6778226]; NT5C2 [PMID 692402, 1315502, 6778226, 11133996]; NT5C3A [PMID 692402, 6778226, 11795870]; NT5M [PMID 692402, 6778226]; OGDH [PMID 1121274, 1542694, 1679347, 3194209, 6378901, 8241273]; OXSM [PMID 1315502, 9759482, 14598172, 18406340]; PANK1 [PMID 1121274, 1550553, 1651711, 1679347, 3194209, 6378901 and 7 more]; PANK2 [PMID 1121274, 1550553, 1651711, 1679347, 3194209, 6378901 and 7 more]; PANK3 [PMID 1121274, 1550553, 1651711, 1679347, 3194209, 6378901 and 7 more]; PANK4 [PMID 1121274, 1550553, 1651711, 1679347, 3194209, 6378901 and 7 more]; PDHA1 [PMID 1121274, 1679347, 3194209, 6378901, 8241273, 12372595 and 1 more].
ENPP1 catalyses a step that precedes the step catalysed by PDHA2 [PMID 1121274, 1679347, 3194209, 6378901, 8241273, 12372595 and 1 more]; PDHB [PMID 1121274, 1679347, 3194209, 6378901, 8241273, 12372595 and 1 more]; PDHX [PMID 1121274, 1542694, 1679347, 3194209, 6378901, 8241273 and 2 more]; PEPD [PMID 2317925, 3741411, 6884990, 10884298, 12239217, 12543708 and 4 more]; PGM1 [PMID 4829444]; PGM2 [PMID 4829444]; PRPS1 [PMID 1315502]; PRPS2 [PMID 1315502]; PYCR1 [PMID 438652, 1315502, 3741411, 6173037, 6884990, 10749848 and 4 more]; PYCR2 [PMID 438652, 1315502, 3741411, 6173037, 6884990, 10749848 and 4 more]; PYCR3 [PMID 438652, 1315502, 3741411, 6173037, 6884990, 10749848 and 4 more]; RBAK [PMID 692402, 6778226]; RDH14 [PMID 692402, 6778226]; SCD [PMID 1121274, 1679347, 3194209, 6378901, 8076640, 8241273 and 1 more]; SCD5 [PMID 1121274, 1679347, 3194209, 6378901, 8076640, 8241273 and 1 more]; SCP2 [PMID 1121274, 1679347, 3194209, 6378901, 8241273, 10706581]; SDS [PMID 34392, 1121274, 1679347, 3194209, 6151837, 6378901 and 5 more]; SHMT1 [PMID 3741411, 6884990, 8505317, 8611185, 9038835, 10884298 and 3 more]; SLC25A16 [PMID 1121274, 1679347, 3194209, 3741411, 6378901, 6884990 and 6 more]; SLC27A2 [PMID 1315502, 3741411, 6884990, 10884298, 11591435, 12239217 and 6 more]; SLC27A3 [PMID 3741411, 6884990, 10884298, 12239217, 12543708, 15026425 and 4 more]; SLC27A4 [PMID 9, 2009, 3741411, 6884990, 10518211, 10884298 and 9 more]; SLC27A5 [PMID 3741411, 6884990, 10884298, 12239217, 12543708, 15026425 and 4 more]; SLC27A6 [PMID 3741411, 6884990, 10884298, 12239217, 12543708, 15026425 and 4 more]; SLC32A1 [PMID 3741411, 6884990, 10884298, 12239217, 12543708, 12750892 and 2 more].
ENPP1 catalyses a step that precedes the step catalysed by SLC35A2 [PMID 8889805, 9010752, 9399569, 9562625, 11784306]; SLC35A3 [PMID 1730575, 3093474, 10393322, 15082721, 15607426, 15911612]; SLC35B4 [PMID 1730575, 3093474, 10393322, 15082721, 15607426, 15911612]; SLC35D1 [PMID 11322953]; SLC35D2 [PMID 1730575, 3093474, 10393322, 15082721, 15607426, 15911612]; SLC36A1 [PMID 3741411, 6884990, 10884298, 11390972, 11959859, 12239217 and 2 more]; SLC38A5 [PMID 3741411, 6884990, 10884298, 12239217, 12543708, 12845534 and 2 more]; SLC3A2 [PMID 3741411, 6884990, 10734121, 10863037, 10884298, 12239217 and 3 more]; SLC6A5 [PMID 3741411, 6884990, 10884298, 12239217, 12543708, 12719981 and 1 more]; SLC7A10 [PMID 3741411, 6884990, 10734121, 10863037, 10884298, 12239217 and 3 more]; SLC7A5 [PMID 3741411, 6884990, 10884298, 12239217, 12543708, 14770309 and 2 more]; SLC7A6 [PMID 3741411, 6884990, 10884298, 12239217, 12543708, 14770309 and 2 more]; SLC7A8 [PMID 3741411, 6884990, 10734121, 10863037, 10884298, 12239217 and 3 more]; SLC7A9 [PMID 3741411, 6884990, 10884298, 11076394, 11076396, 12239217 and 3 more]; SLCO1A2 [PMID 3741411, 6884990, 9007731, 9334206, 10884298, 12239217 and 3 more]; SLCO1B1 [PMID 3741411, 6884990, 9007731, 9334206, 10884298, 12239217 and 3 more]; SPR [PMID 1121274, 1679347, 1735445, 1988962, 2355017, 3194209 and 4 more]; SUCLA2 [PMID 1121274, 1679347, 3194209, 6378901, 8241273, 9765291 and 1 more]; SUCLG1 [PMID 1121274, 1679347, 3194209, 6378901, 8241273, 9765291 and 1 more]; SUCLG2 [PMID 1121274, 1679347, 3194209, 6378901, 8241273, 9765291 and 1 more]; TPP1 [PMID 3293467, 3741411, 4778946, 6746633, 6884990, 7171621 and 4 more].
ENPP1 controls consumption of 3-oxodecanoyl-CoA [PMID 1121274, 1679347, 3194209, 6378901, 8241273]; FAD [PMID 1315502]; UDP-D-glucose(2-); acetyl-CoA(4-) [PMID 1121274, 1679347, 3194209, 6378901, 8241273]; choloyl-CoA(4-) [PMID 3741411, 6884990, 10884298, 12239217, 12543708, 15026425]; coenzyme A(4-) [PMID 1121274, 1679347, 3194209, 3741411, 6378901, 6884990 and 7 more]; glycine [PMID 3741411, 6884990, 10884298, 12239217, 12543708, 15026425]; glycocholate [PMID 3741411, 6884990, 10884298, 12239217, 12543708, 15026425]; octanoyl-CoA(4-) [PMID 1121274, 1679347, 3194209, 6378901, 8241273].
ENPP1 controls production of 3-oxodecanoyl-CoA [PMID 1121274, 1679347, 3194209, 6378901, 8241273]; FMN(3-) [PMID 1315502, 8001561]; acetyl-CoA(4-) [PMID 1121274, 1679347, 3194209, 6378901, 8241273]; adenosine 5'-monophosphate [PMID 1315502]; alpha-D-glucose 1-phosphate(2-); choloyl-CoA(4-) [PMID 3741411, 6884990, 10884298, 12239217, 12543708, 15026425]; coenzyme A(4-) [PMID 1121274, 1679347, 3194209, 3741411, 6378901, 6884990 and 5 more]; glycine [PMID 3741411, 6884990, 10884298, 12239217, 12543708, 15026425]; glycocholate [PMID 3741411, 6884990, 10884298, 12239217, 12543708, 15026425]; octanoyl-CoA(4-) [PMID 1121274, 1679347, 3194209, 6378901, 8241273]; uridine 5'-monophosphate(2-).